Reaction: dihydrochelirubine + a reduced flavin + O2 = 12-hydroxydihydrochelirubine + an oxidized flavin + H2O
Not balanced or not checked.
Compounds:
- dihydrochelirubine (MNXM1555; chebi:17789), C21H17NO5, charge 0, SMILES COC1=CC2=C(OCO2)C2=C1C1=C(C3=C(C=C1)C=C1OCOC1=C3)N(C)C2
- a reduced flavin (MNXM728238; chebi:62787), C12H11N4O2*, charge 0, SMILES [*]N1C2=CC(C)=C(C)C=C2NC2=C1NC(=O)NC2=O
- O2 (MNXM735438; chebi:15379), O2, charge 0, SMILES O=O
- 12-hydroxydihydrochelirubine (MNXM2312; chebi:15716), C21H17NO6, charge 0, SMILES COC1=CC2=C(OCO2)C2=C1C1=C(C3=C(C=C4OCOC4=C3)C(O)=C1)N(C)C2
- an oxidized flavin (MNXM729100; chebi:60531), C12H8N4O2*, charge -1, SMILES [*]N1C2=CC(C)=C(C)C=C2N=C2C(=O)[N-]C(=O)N=C21
- H2O (WATER; mnx:WATER), H2O, charge 0, SMILES [H]O[H]

The same reaction in each source database:
- MetaCyc: dihydrochelirubine + dioxygen + a reduced [NADPH-hemoprotein reductase] => 12-hydroxydihydrochelirubine + H2O + an oxidized [NADPH-hemoprotein reductase]

Names: dihydrochelirubine 12-monooxygenase
EC numbers: 1.14.14.101 (dihydrochelirubine 12-monooxygenase)
Source identifiers: MetaCyc 1.14.13.57-RXN
MetaNetX MNXR148925
